Reaction: Unknown (MNXM1104963) = L-gulono-1,4-lactone (MNXM1105120) + H2O (WATER)
Not balanced or not checked.
Compounds:
- Unknown (MNXM1104963; sabiorkM:7)
- L-gulono-1,4-lactone (MNXM1105120; chebi:17587), C6H10O6, charge 0, SMILES O=C1O[C@H]([C@@H](O)CO)[C@H](O)[C@@H]1O
- H2O (WATER; mnx:WATER), H2O, charge 0, SMILES [H]O[H]

The same reaction in each source database:
- SABIO-RK: H2O + L-Gulono-1,4-lactone = Unknown

Names: gluconolactonase
EC numbers: 3.1.1.17 (gluconolactonase)
Source identifiers: SABIO-RK 12110
MetaNetX MNXR131086
